Organism: Homo sapiens
Source: CollecTRI2
Regulator class: candidate transcription cofactor
Content: signed links from curated resources and from text mining of abstracts (ExTRI2); counts in brackets are statements of an increase or a decrease

Activated targets (41):
- EGFR (epidermal growth factor receptor): ExTRI2; PMID 16461772
- HDAC1 (histone deacetylase 1): ExTRI2; PMID 19081376, 22918830
- INS (insulin): ExTRI2 (2 up, 0 down); PMID 16887799, 14976144, 15123626
- CXCR3 (C-X-C motif chemokine receptor 3): ExTRI2; PMID 37896952
- CASP3 (caspase 3): ExTRI2 (2 up, 1 down); PMID 27283769, 17945431, 27479491
- APP (amyloid beta precursor protein): ExTRI2 (6 up, 2 down); PMID 12860412, 31421203, 17035538, 27518086, 18322105, 22049418
- ASPH (aspartate beta-hydroxylase): ExTRI2; PMID 17156427
- F2R (coagulation factor II thrombin receptor): ExTRI2; PMID 17623652
- VIM (vimentin): ExTRI2; PMID 27145370
- LPL (lipoprotein lipase): ExTRI2; PMID 23816988
- CDK16 (cyclin dependent kinase 16): ExTRI2 (2 up, 0 down); PMID 12084709, 27567857
- CCNL2 (cyclin L2): ExTRI2; PMID 17571276
- CDK1 (cyclin dependent kinase 1): ExTRI2 (2 up, 0 down); PMID 17571276, 10102987
- OPA1 (OPA1 mitochondrial dynamin like GTPase): ExTRI2 (2 up, 0 down); PMID 21616478, 21772061
- CTNNB1 (catenin beta 1): ExTRI2; PMID 27609227, 11168528
- BDNF (brain derived neurotrophic factor): ExTRI2 (2 up, 0 down); PMID 37848102, 27609227
- PLAUR (plasminogen activator, urokinase receptor): ExTRI2; PMID 16461772
- BCL2L1 (BCL2 like 1): ExTRI2; PMID 22262481
- STAT3 (signal transducer and activator of transcription 3): ExTRI2; PMID 19156541
- FOS (Fos proto-oncogene, AP-1 transcription factor subunit): ExTRI2 (4 up, 0 down); PMID 29093345
- XDH (xanthine dehydrogenase): ExTRI2 (2 up, 0 down); PMID 25831123
- BACE1 (beta-secretase 1): ExTRI2 (5 up, 0 down); PMID 18341989, 26317805, 22223639
- DCX (doublecortin): ExTRI2; PMID 25760044, 27609227, 32273484
- NTRK2 (neurotrophic receptor tyrosine kinase 2): ExTRI2 (2 up, 0 down); PMID 37848102, 35112804
- CDKN1B (cyclin dependent kinase inhibitor 1B): ExTRI2; PMID 26966064
- PLA2G4A (phospholipase A2 group IVA): ExTRI2; PMID 22262900
- GRIN2A (glutamate ionotropic receptor NMDA type subunit 2A): ExTRI2 (3 up, 0 down); PMID 21554958, 22870316
- CDKL2 (cyclin dependent kinase like 2): ExTRI2; PMID 10722743
- ATF3 (activating transcription factor 3): ExTRI2; PMID 29093345
- H2AX (H2A.X variant histone): ExTRI2; PMID 23151508
- CCNE1 (cyclin E1): ExTRI2; PMID 37899376
- CRMP1 (collapsin response mediator protein 1): ExTRI2; PMID 35795154
- HP (haptoglobin): ExTRI2; PMID 12095231
- PPP1R1B (protein phosphatase 1 regulatory inhibitor subunit 1B): ExTRI2; PMID 17209049, 10998059
- ITGB1 (integrin subunit beta 1): ExTRI2; PMID 16461772, 14602715
- MAPT (microtubule associated protein tau): ExTRI2; PMID 28912154, 25760044, 32891070, 17160145, 15023357, 12826674
- BCL2 (BCL2 apoptosis regulator): ExTRI2 (3 up, 0 down); PMID 20130526, 22262481, 27609227
- CDK14 (cyclin dependent kinase 14): ExTRI2; PMID 27567857
- HLA-DQB2 (major histocompatibility complex, class II, DQ beta 2): ExTRI2; PMID 33940010
- F2RL1 (F2R like trypsin receptor 1): ExTRI2; PMID 17623652
- CDK5 (cyclin dependent kinase 5): ExTRI2 (216 up, 7 down); PMID 36586552, 20130526, 14664814, 37848102, 20599546, 20500023, 14608361, 9727024 and 217 more

Repressed targets (24):
- PMAIP1 (phorbol-12-myristate-13-acetate-induced protein 1): ExTRI2; PMID 25829494
- LCN2 (lipocalin 2): ExTRI2; PMID 15715081
- IDE (insulin degrading enzyme): ExTRI2; PMID 32550230
- LMTK2 (lemur tail kinase 2): ExTRI2; PMID 12832520, 22220831
- PAK1 (p21 (RAC1) activated kinase 1): ExTRI2; PMID 17632506, 12176334, 11604394, 12950086, 10588725
- RASGRF1 (Ras protein specific guanine nucleotide releasing factor 1): ExTRI2; PMID 16921254
- MEF2C (myocyte enhancer factor 2C): ExTRI2; PMID 16407541
- MAP2K1 (mitogen-activated protein kinase kinase 1): ExTRI2; PMID 20543580
- RAC1 (Rac family small GTPase 1): ExTRI2; PMID 30143782
- GSK3B (glycogen synthase kinase 3 beta): ExTRI2 (0 up, 2 down); PMID 14627648, 18322105
- AKT1 (AKT serine/threonine kinase 1): ExTRI2 (1 up, 1 down); PMID 28391013
- CDH1 (cadherin 1): ExTRI2 (0 up, 6 down); PMID 23589330, 18325333, 27145370
- HTT (huntingtin): ExTRI2; PMID 18753376
- MKI67 (marker of proliferation Ki-67): ExTRI2; PMID 27283769
- ATN1 (atrophin 1): ExTRI2; PMID 18753376
- GRIN1 (glutamate ionotropic receptor NMDA type subunit 1): ExTRI2; PMID 32550230
- CAMK4 (calcium/calmodulin dependent protein kinase IV): ExTRI2; PMID 27567857
- MIR23A (microRNA 23a): ExTRI2; PMID 25829494
- ARC (activity regulated cytoskeleton associated protein): ExTRI2; PMID 30143782
- SYP (synaptophysin): ExTRI2; PMID 28912154
- MAPK1 (mitogen-activated protein kinase 1): ExTRI2 (0 up, 2 down); PMID 15289351, 28342965
- CREB1 (cAMP responsive element binding protein 1): ExTRI2; PMID 30143782
- ID1 (inhibitor of DNA binding 1): ExTRI2; PMID 31884068
- SOX6 (SRY-box transcription factor 6): ExTRI2; PMID 24662752

Targets with no sign in the literature, given a positive sign by the database's default rules (21):
- PPP1R14A (protein phosphatase 1 regulatory inhibitor subunit 14A): ExTRI2; PMID 18491313
- GFAP (glial fibrillary acidic protein): ExTRI2; PMID 31421203, 9442078
- CEACAM8 (CEA cell adhesion molecule 8): ExTRI2; PMID 15492003
- TH (tyrosine hydroxylase): ExTRI2; PMID 18618229
- HTR1A (5-hydroxytryptamine receptor 1A): ExTRI2; PMID 30712943
- CPS1 (carbamoyl-phosphate synthase 1): ExTRI2; PMID 12056836
- NDEL1 (nudE neurodevelopment protein 1 like 1): ExTRI2; PMID 20007476
- TTBK1 (tau tubulin kinase 1): ExTRI2; PMID 32891070
- RB1 (RB transcriptional corepressor 1): ExTRI2; PMID 17160145
- CDK5R2 (cyclin dependent kinase 5 regulatory subunit 2): ExTRI2; PMID 15992381
- DPYSL2 (dihydropyrimidinase like 2): ExTRI2; PMID 25760044, 15483118
- PSEN1 (presenilin 1): ExTRI2; PMID 11168528, 12056836
- SLC6A3 (solute carrier family 6 member 3): ExTRI2; PMID 34537209
- CD63 (CD63 molecule): ExTRI2; PMID 15492003
- ODF1 (outer dense fiber of sperm tails 1): ExTRI2; PMID 17762160
- MEF2A (myocyte enhancer factor 2A): ExTRI2; PMID 25760044
- MBP (myelin basic protein): ExTRI2; PMID 30079618
- RASGRF2 (Ras protein specific guanine nucleotide releasing factor 2): ExTRI2; PMID 15128856
- TP53 (tumor protein p53): ExTRI2; PMID 17160145
- NOS3 (nitric oxide synthase 3): ExTRI2; PMID 20213743
- SUDS3 (SIN3A corepressor complex component SDS3): ExTRI2; PMID 15489224

Regulator: CDK5R1 (cyclin dependent kinase 5 regulatory subunit 1)
